TSC1: innate immunity interactions
Curated in InnateDB. Organism: Homo sapiens.

- ACTA2 physically interacts with TSC1 (physical interaction). two hybrid, PMID 17355907
- ACTB physically interacts with TSC1 (physical interaction). two hybrid, PMID 17355907
- CCNB1 interacts with TSC1 (physical association). coimmunoprecipitation, carcinoma cell line, PMID 11444800
- CD63 physically interacts with TSC1 (physical interaction). two hybrid, PMID 17355907
- CDK1 interacts with TSC1 (physical association). coimmunoprecipitation, carcinoma cell line, PMID 11444800
- CUL4A interacts with TSC1 (physical association). anti tag coimmunoprecipitation, kidney cell line, PMID 18381890; coimmunoprecipitation, epithelial cell, osteosarcoma cell line, PMID 18381890
- Complex of 3 interactors (physical association). coimmunoprecipitation, kidney cell line, PMID 15355997
- Complex of 3 interactors (physical association). coimmunoprecipitation, kidney cell line, PMID 16043512
- Complex of 3 interactors (physical association). coimmunoprecipitation, kidney cell line, PMID 17658474; anti tag coimmunoprecipitation, kidney cell line, PMID 17658474; pull down, kidney cell line, PMID 17658474
- Complex of 4 interactors (phosphorylation reaction). protein kinase assay, kidney cell line, PMID 18411301
- EIF3F physically interacts with TSC1 (physical interaction). two hybrid, PMID 17355907
- FTH1 physically interacts with TSC1 (physical interaction). two hybrid, PMID 17355907
- GSK3B interacts with TSC1 (physical association). coimmunoprecipitation, kidney cell line, PMID 15972957; affinity chromatography technology, PMID 12511557
- HBA2 physically interacts with TSC1 (physical interaction). two hybrid, PMID 17355907
- IKBKB interacts with TSC1 (physical association). anti tag coimmunoprecipitation, PMID 17693255; affinity chromatography technology, PMID 17693255
- IKBKB physically interacts with TSC1 (physical interaction). coimmunoprecipitation, epithelial cell, breast adenocarcinoma cell line, PMID 17693255; pull down, PMID 17693255; anti bait coimmunoprecipitation, PMID 17693255; protein kinase assay, PMID 17693255
- MAPKAP1 interacts with TSC1 (physical association). anti tag coimmunoprecipitation, kidney cell line, PMID 18411301
- MIR126 interacts with TSC1 (physical association; MIR126 rna). antisense rna, epithelial cell, embryonic kidney cell line, PMID 24270517
- MLST8 interacts with TSC1 (physical association). anti tag coimmunoprecipitation, kidney cell line, PMID 18411301
- MNAT1 physically interacts with TSC1 (physical interaction). two hybrid, PMID 17355907
- NDUFB10 physically interacts with TSC1 (physical interaction). two hybrid, PMID 17355907
- NEFL interacts with TSC1 (physical association). coimmunoprecipitation, fibroblast, kidney, PMID 12226091
- NEFL interacts with TSC1 (physical association). two hybrid, PMID 12226091; pull down, epithelial cell, cervical cancer cell line, PMID 12226091; affinity chromatography technology, PMID 12226091
- NGFRAP1 physically interacts with TSC1 (physical interaction). two hybrid, PMID 17355907
- PPP1R15A interacts with TSC1 (physical association). anti tag coimmunoprecipitation, kidney cell line, PMID 17273797
- Phosphorylation of IKBKB by TSC1 (phosphorylation reaction; IKBKB as enzyme target, TSC1 as enzyme). in-gel kinase assay, kidney cell line, PMID 17693255
- RAB11FIP5 physically interacts with TSC1 (physical interaction). two hybrid, PMID 17355907
- RASA1 physically interacts with TSC1 (physical interaction). two hybrid, PMID 17355907
- RASSF7 physically interacts with TSC1 (physical interaction). two hybrid, PMID 17355907
- RB1CC1 interacts with TSC1 (physical association). two hybrid, PMID 16043512; anti tag coimmunoprecipitation, kidney cell line, PMID 16043512; pull down, PMID 16043512
- RICTOR interacts with TSC1 (physical association). anti tag coimmunoprecipitation, kidney cell line, PMID 18411301; coimmunoprecipitation, kidney cell line, PMID 18411301
- TBC1D7 interacts with TSC1 (physical association). anti tag coimmunoprecipitation, kidney cell line, PMID 17658474; affinity chromatography technology, PMID 17658474
- TSC1 interacts with DOCK7 (physical association). coimmunoprecipitation, kidney cell line, PMID 15963462; affinity chromatography technology, PMID 15963462
- TSC1 interacts with EZR (physical association). coimmunoprecipitation, endothelial cell, umbilical vein endothelial cell line, PMID 10806479; affinity chromatography technology, PMID 10806479
- TSC1 interacts with FBXW5 (physical association). anti tag coimmunoprecipitation, kidney cell line, PMID 18381890; affinity chromatography technology, PMID 18381890
- TSC1 interacts with INADL (physical association). coimmunoprecipitation, epithelial cell, colorectal adenocarcinoma cell line, PMID 17234746
- TSC1 interacts with PLK1 (physical association). coimmunoprecipitation, kidney cell line, PMID 16339216; anti tag coimmunoprecipitation, kidney cell line, PMID 16339216; affinity chromatography technology, PMID 16339216
- TSC1 interacts with TSC2 (physical association). coimmunoprecipitation, epithelial cell, breast adenocarcinoma cell line, PMID 17693255; two hybrid, PMID 12176984; two hybrid, PMID 9580671; two hybrid, PMID 11741833; coimmunoprecipitation, PMID 15851026
- TSC1 interacts with TSC2 (physical association). coimmunoprecipitation, kidney cell line, PMID 18411301; coimmunoprecipitation, epithelial cell, cervical cancer cell line, PMID 12176984; coimmunoprecipitation, kidney cell line, PMID 14551205; coimmunoprecipitation, kidney cell line, PMID 15963462; coimmunoprecipitation, endothelial cell, umbilical vein endothelial cell line, PMID 17077083; coimmunoprecipitation, fibroblast, kidney, PMID 11175345; anti tag coimmunoprecipitation, kidney cell line, PMID 15851513; anti tag coimmunoprecipitation, kidney cell line, PMID 15851026; coimmunoprecipitation, kidney cell line, PMID 15851026; anti bait coimmunoprecipitation, PMID 20412061; anti bait coimmunoprecipitation, PMID 21134130; affinity chromatography technology, PMID 11175345; affinity chromatography technology, PMID 17658474; affinity chromatography technology, PMID 11290735; affinity chromatography technology, PMID 16424383; affinity chromatography technology, PMID 12167664; affinity chromatography technology, PMID 12511557; affinity chromatography technology, PMID 14651849; affinity chromatography technology, PMID 17077083; affinity chromatography technology, PMID 16339216; affinity chromatography technology, PMID 10807585; affinity chromatography technology, PMID 16636147; affinity chromatography technology, PMID 9580671; affinity chromatography technology, PMID 15851026; affinity chromatography technology, PMID 15340059; affinity chromatography technology, PMID 11741832; affinity chromatography technology, PMID 15963462; affinity chromatography technology, PMID 10915759; affinity chromatography technology, PMID 14551205; affinity chromatography technology, PMID 11741833; affinity chromatography technology, PMID 16464865; affinity chromatography technology, PMID 15851513; affinity chromatography technology, PMID 20166753
- TSC1 interacts with Ywhab (physical association). pull down, epithelial cell, cervical cancer cell line, PMID 12176984
- TSC1 interacts with Ywhae (physical association). pull down, epithelial cell, cervical cancer cell line, PMID 12176984
- TSC1 interacts with Ywhag (physical association). pull down, epithelial cell, cervical cancer cell line, PMID 12176984
- TSC1 interacts with Ywhah (physical association). pull down, epithelial cell, cervical cancer cell line, PMID 12176984
- TSC1 interacts with Ywhaq (physical association). pull down, epithelial cell, cervical cancer cell line, PMID 12176984
- TSC1 physically interacts with ID3 (physical interaction). two hybrid, PMID 17355907
- TSC1 physically interacts with SDCCAG8 (physical interaction). two hybrid, PMID 17355907
- TSC1 physically interacts with SFPQ (physical interaction). two hybrid, PMID 17355907
- YWHAZ interacts with TSC1 (physical association). pull down, epithelial cell, cervical cancer cell line, PMID 12176984; coimmunoprecipitation, brain, PMID 12176984